(Gal)2 (GlcNAc)1 (S)1
KEGG glycan G08421

Properties
  Mass: 625.6
  Composition: (Gal)2 (GlcNAc)1 (S)1

Cross-references
  CCSD
  GlyTouCan: G50451AA
  JCGGDB: JCGG-STR013970
